Organism: Homo sapiens

Regulation collected from pathway and interaction resources:
- SRP54 (Signal recognition particle subunit SRP54) activates [this gene product] [HINT, HPRD, SPIKE, Wang; PMID 12244299, 34020957, 35201867, 35271311, 16189514]
- SRP72 (Signal recognition particle subunit SRP72) activates [this gene product] [HINT, Wang; PMID 33961781, 35271311]
- Signalling regulators without a cited paper, each activates [this gene product]: SRPRA, SRPRB [Wang]
- FOXP3 (Forkhead box protein P3) regulates transcription of [this gene product] [HTRIdb; PMID 20554955]
- 7SL acts on [this gene product] [LncRNADisease; PMID 2460823]
- Binding partners, no direction known: IPO8 [HPRD, SPIKE; PMID 11682607, 16713569]; KPNA1 [HPRD, SPIKE; PMID 11682607, 16713569]

Intercellular roles and location: intracellular

Target: SRP19
Identifier: P09132
Protein name: Signal recognition particle 19 kDa protein